Organism: Xylella fastidiosa (strain Temecula1 / ATCC 700964)

Sub-pathway: 5-aminolevulinate from L-glutamyl-tRNA(Glu)
Step 1 of 2: Glutamyl-tRNA reductase, gene hemA (PD_2021), UniProt Q87A18, EC 1.2.1.70
  (S)-4-amino-5-oxopentanoate + tRNA(Glu) + NADP(+) = L-glutamyl-tRNA(Glu) + NADPH + H(+) [RHEA:12344]
  Function: Catalyzes the NADPH-dependent reduction of glutamyl-tRNA(Glu) to glutamate 1-semialdehyde (GSA).
  Evidence for the pathway: by sequence model
Step 2 of 2: Glutamate-1-semialdehyde 2,1-aminomutase, gene hemL (PD_1335), UniProt Q87BW3, EC 5.4.3.8
  (S)-4-amino-5-oxopentanoate = 5-aminolevulinate [RHEA:14265]
  Cofactors: pyridoxal 5'-phosphate
  Location: Cytoplasm
  Evidence for the pathway: by sequence model

Sub-pathway: coproporphyrinogen-III from 5-aminolevulinate
Step 2 of 4: Porphobilinogen deaminase, gene hemC (PD_1152), UniProt Q87CC9, EC 2.5.1.61
  4 porphobilinogen + H2O = hydroxymethylbilane + 4 NH4(+) [RHEA:13185]
  Cofactors: dipyrromethane
  Evidence for the pathway: by sequence model
Step 4 of 4: Uroporphyrinogen decarboxylase, gene hemE (PD_0580), UniProt Q87DV0, EC 4.1.1.37
  uroporphyrinogen III + 4 H(+) = coproporphyrinogen III + 4 CO2 [RHEA:19865]
  Location: Cytoplasm
  Evidence for the pathway: by sequence model

Sub-pathway: protoporphyrinogen-IX from coproporphyrinogen-III (O2 route)
Step 1 of 1: Oxygen-dependent coproporphyrinogen-III oxidase, gene hemF (PD_0015), UniProt Q87FB2, EC 1.3.3.3
  coproporphyrinogen III + O2 + 2 H(+) = protoporphyrinogen IX + 2 CO2 + 2 H2O [RHEA:18257]
  Cofactors: a divalent metal cation
  Location: Cytoplasm
  Function: Involved in the heme biosynthesis. Catalyzes the aerobic oxidative decarboxylation of propionate groups of rings A and B of coproporphyrinogen-III to yield the vinyl groups in protoporphyrinogen-IX.
  Evidence for the pathway: by sequence model

Pathway: protoporphyrin-IX biosynthesis (porphyrin-containing compound metabolism) in Xylella fastidiosa (strain Temecula1 / ATCC 700964).
